A KEGG ortholog group

## Diseases
Bardet-Biedl syndrome (H00418)
Retinitis pigmentosa (H00527)

## Functional classification
KEGG Orthology (KO) > Brite Hierarchies > Protein families: signaling and cellular processes > Cilium and associated proteins
Cilium and associated proteins > Primary cilia and associated proteins > BBSome

Name of this ortholog: Bardet-Biedl syndrome 2 protein
KEGG ortholog K16747
Symbol: BBS2

## Genes in model organisms
Homo sapiens (human): BBS2
Mus musculus (house mouse): Bbs2
Caenorhabditis elegans (nematode): bbs-2
Rattus norvegicus (rat): Bbs2
Danio rerio (zebrafish): bbs2

## Cross-references
GO: 0034464

## References
Oeffner F et al. Novel interaction partners of Bardet-Biedl syndrome proteins. Cell Motil Cytoskeleton 65:143-55 (2008) PMID:18000879
Nachury MV et al. A core complex of BBS proteins cooperates with the GTPase Rab8 to promote ciliary membrane biogenesis. Cell 129:1201-13 (2007) PMID:17574030
